linezolid resistance

Source: MetaCyc pathway diagram

Identifier: PWY-6828

Processes:
1. adenine2503 in 23S rRNA + 2 a reduced [2Fe-2S] ferredoxin + 2 SAM => met + 8-methyladenine2503 in 23S rRNA + SAH + 2 an oxidized [2Fe-2S] ferredoxin + 5'-deoxyadenosine
   catalysed by: Cfr
